Category: RBR E3 ubiquitin ligases
Organism: Homo sapiens
Source: HGNC, mainclass

Members (14):
1. ANKIB1, ARIH1, ARIH2, CUL9, PRKN, RBCK1, RNF14, RNF144A, RNF144B, RNF19A, RNF19B, RNF216, RNF217, RNF31